Ortholog: type III secretion protein R
KEGG ortholog K03226
Symbol: yscR, sctR, hrcR, ssaR

Pathways
- Bacterial secretion system (map03070)

Modules
- EHEC/EPEC pathogenicity signature, T3SS and effectors (M00542)
- Xanthomonas spp. pathogenicity signature, T3SS and effectors (M00660)

Functional classification
- KEGG Orthology (KO) > Brite Hierarchies > Protein families: signaling and cellular processes > Secretion system
- Secretion system > Type III secretion system > Type III secretion core apparatus

Genes in model organisms
- Pseudomonas aeruginosa PAO1: pscR

Cross-references
- COG: COG1338
- TC: 3.A.6.1 3.A.6.3

References
- Bergman T et al. The lcrB (yscN/U) gene cluster of Yersinia pseudotuberculosis is involved in Yop secretion and shows high homology to the spa gene clusters of Shigella flexneri and Salmonella typhimurium. J Bacteriol 176:2619-26 (1994) PMID:8169210
